Reaction: alpha-D-glucosamine 6-phosphate + H2O = NH4(+) + Beta-D-Fructose 6-phosphate
Not balanced or not checked.
Compounds:
- alpha-D-glucosamine 6-phosphate (MNXM1104065; chebi:75989), C6H13NO8P, charge -1, SMILES [NH3+][C@@H]1[C@@H](O)[C@H](O)[C@@H](COP(=O)([O-])[O-])O[C@@H]1O
- H2O (WATER; mnx:WATER), H2O, charge 0, SMILES [H]O[H]
- NH4(+) (MNXM729302; chebi:28938), H4N, charge 1, SMILES [H][N+]([H])([H])[H]
- Beta-D-Fructose 6-phosphate (MNXM730218; biggM:f6p_B)

The same reaction in each source database:
- BiGG: Ammonium + Beta-D-Fructose 6-phosphate = D-Glucosamine 6-phosphate + H2O H2O

Names: D-glucosamine-6-phosphate aminohydrolase (ketol isomerizing); glucosamine-6-phosphate deaminase
EC numbers: 3.5.99.6 (glucosamine-6-phosphate deaminase)
Source identifiers: BiGG G6PDA_1
MetaNetX MNXR153705
